Organism: Vibrio cholerae serotype O1 (strain ATCC 39315 / El Tor Inaba N16961)

Sub-pathway: pyridoxal 5'-phosphate from pyridoxamine 5'-phosphate
Step 1 of 1: Pyridoxine/pyridoxamine 5'-phosphate oxidase, gene pdxH (VC_A1079), UniProt Q9KKM4, EC 1.4.3.5
  pyridoxamine 5'-phosphate + O2 + H2O = pyridoxal 5'-phosphate + H2O2 + NH4(+) [RHEA:15817]
  pyridoxine 5'-phosphate + O2 = pyridoxal 5'-phosphate + H2O2 [RHEA:15149]
  Cofactors: FMN
  Evidence for the pathway: by sequence model

Sub-pathway: pyridoxal 5'-phosphate from pyridoxine 5'-phosphate
Step 1 of 1: Pyridoxine/pyridoxamine 5'-phosphate oxidase, gene pdxH (VC_A1079), UniProt Q9KKM4, EC 1.4.3.5
  pyridoxamine 5'-phosphate + O2 + H2O = pyridoxal 5'-phosphate + H2O2 + NH4(+) [RHEA:15817]
  pyridoxine 5'-phosphate + O2 = pyridoxal 5'-phosphate + H2O2 [RHEA:15149]
  Cofactors: FMN
  Function: Catalyzes the oxidation of either pyridoxine 5'-phosphate (PNP) or pyridoxamine 5'-phosphate (PMP) into pyridoxal 5'-phosphate (PLP).
  Evidence for the pathway: by sequence model

Pathway: pyridoxal 5'-phosphate salvage (cofactor metabolism) in Vibrio cholerae serotype O1 (strain ATCC 39315 / El Tor Inaba N16961).
